Organism: Escherichia coli (strain K12 / DH10B)

Member: Trehalose-6-phosphate synthase, gene otsA (ECDH10B_2037), UniProt B1X658, EC 2.4.1.15
  D-glucose 6-phosphate + UDP-alpha-D-glucose = alpha,alpha-trehalose 6-phosphate + UDP + H(+) [RHEA:18889]
  Function: Probably involved in the osmoprotection via the biosynthesis of trehalose. Catalyzes the transfer of glucose from UDP-alpha-D-glucose (UDP-Glc) to D-glucose 6-phosphate (Glc-6-P) to form trehalose-6-phosphate. Acts with retention of the anomeric configuration of the UDP-sugar donor.
  Evidence for the pathway: by similarity

Pathway: trehalose biosynthesis (glycan biosynthesis) in Escherichia coli (strain K12 / DH10B).
